Reaction: S-adenosyl-L-methionine:phosphodimethylethanolamine N-methyltransferase
KEGG reaction R06869

## Equation
S-Adenosyl-L-methionine + Phosphodimethylethanolamine <=> S-Adenosyl-L-homocysteine + Choline phosphate

## Compounds
- S-Adenosyl-L-methionine (C00019, C15H22N6O5S)
- S-Adenosyl-L-homocysteine (C00021, C14H20N6O5S)
- Choline phosphate (C00588, C5H15NO4P)
- Phosphodimethylethanolamine (C13482, C4H12NO4P)

## Substrate-product pairs
- S-Adenosyl-L-methionine / S-Adenosyl-L-homocysteine (RC00003)
- Choline phosphate / Phosphodimethylethanolamine (RC00496)

## Pathways
- Glycerophospholipid metabolism (map00564)

## Enzymes
- phosphoethanolamine N-methyltransferase (EC 2.1.1.103)

## Orthologs
- phosphoethanolamine N-methyltransferase (NMT, K05929): Arabidopsis PMEAMT, AT1G73600, XPL1

## Cross-references
- RHEA: 25328
